Protein: Pnma5 (paraneoplastic antigen family 5)
Species: Mus musculus
Database: PhosphoSitePlus regulatory sites
Protein type: Apoptosis
UniProt: Q5DTT8

Modified sites with a known effect (1):
- T553 phosphorylation: ELRMPTGtEAAQGVE | function: intracellular localization | note: regulates meiosis through Akt-GSK3b pathway | PMID 29228573
